An enzyme

Reaction
  molybdenum cofactor + L-cysteine + reduced acceptor + 2 H+ = thio-molybdenum cofactor + L-alanine + H2O + oxidized acceptor

Reactions in KEGG
  Molybdoenzyme molybdenum cofactor + L-Cysteine + Reduced acceptor + H+ <=> Thio-molybdenum cofactor + L-Alanine + H2O + Acceptor (R11583)

Substrates
  molybdenum cofactor; L-cysteine; reduced acceptor; H+

Products
  thio-molybdenum cofactor; L-alanine; H2O; oxidized acceptor

Pathways
  Folate biosynthesis (map00790)
  Metabolic pathways (map01100)

The enzyme described above: molybdenum cofactor sulfurtransferase
EC 2.8.1.9
Class: Transferases > Transferring sulfur-containing groups > Sulfurtransferases
Systematic name: L-cysteine:molybdenum cofactor sulfurtransferase
Also called: molybdenum cofactor sulfurase; ABA3; HMCS; MoCo sulfurase; MoCo sulfurtransferase

Comment
  Contains pyridoxal phosphate. Replaces the equatorial oxo ligand of the molybdenum by sulfur via an enzyme-bound persulfide. The reaction occurs in prokaryotes and eukaryotes but MoCo sulfurtransferases are only found in eukaryotes. In prokaryotes the reaction is catalysed by two enzymes: cysteine desulfurase (EC 2.8.1.7), which is homologous to the N-terminus of eukaryotic MoCo sulfurtransferases, and a molybdo-enzyme specific chaperone which binds the MoCo and acts as an adapter protein.

Orthologs
  molybdenum cofactor sulfurtransferase (ABA3, K15631): human MOCOS; Arabidopsis ABA3

History
  EC 2.8.1.9 created 2011, modified 2015

References
  Bittner F et al. ABA3 is a molybdenum cofactor sulfurase required for activation of aldehyde oxidase and xanthine dehydrogenase in Arabidopsis thaliana. J Biol Chem 276:40381-4 (2001) PMID:11553608
  Heidenreich T et al. Characterization of the NifS-like domain of ABA3 from Arabidopsis thaliana provides insight into the mechanism of molybdenum cofactor sulfuration. J Biol Chem 280:4213-8 (2005) PMID:15561708
  Wollers S et al. Binding of sulfurated molybdenum cofactor to the C-terminal domain of ABA3 from Arabidopsis thaliana provides insight into the mechanism of molybdenum cofactor sulfuration. J Biol Chem 283:9642-50 (2008) PMID:18258600
